Organism: Homo sapiens
Source: CollecTRI2
Regulator class: candidate transcription cofactor
Content: signed links from curated resources and from text mining of abstracts (ExTRI2); counts in brackets are statements of an increase or a decrease

Activated targets (39):
- CCNG2 (cyclin G2): ExTRI2; PMID 21532621
- CCL2 (C-C motif chemokine ligand 2): ExTRI2; PMID 30369314
- CCN2 (cellular communication network factor 2): ExTRI2 (5 up, 0 down); PMID 18397232, 27922109, 18266973, 32041253
- MAG (myelin associated glycoprotein): ExTRI2; PMID 33345977
- CDH2 (cadherin 2): ExTRI2; PMID 29416020
- ABCG1 (ATP binding cassette subfamily G member 1): ExTRI2; PMID 34237315
- SST (somatostatin): ExTRI2; PMID 31676717
- ITGB3 (integrin subunit beta 3): ExTRI2 (3 up, 0 down); PMID 36244196
- CYP2B6 (cytochrome P450 family 2 subfamily B member 6): ExTRI2; PMID 12639945
- ACVR1C (activin A receptor type 1C): ExTRI2; PMID 10652350
- IGKV3D-20 (immunoglobulin kappa variable 3D-20): ExTRI2; PMID 20129924
- CYP4F3 (cytochrome P450 family 4 subfamily F member 3): ExTRI2; PMID 12639945
- SERPINE1 (serpin family E member 1): ExTRI2; PMID 31982478
- SMAD3 (SMAD family member 3): ExTRI2 (2 up, 0 down); PMID 26047946, 14978253
- FSHB (follicle stimulating hormone subunit beta): ExTRI2 (6 up, 0 down); PMID 17040568, 14701940, 22549017, 33796801, 6552201
- MMP2 (matrix metallopeptidase 2): ExTRI2 (4 up, 0 down); PMID 26305619
- GATA4 (GATA binding protein 4): ExTRI2; PMID 34666056
- ACVR1 (activin A receptor type 1): ExTRI2; PMID 34003511
- ABCA1 (ATP binding cassette subfamily A member 1): ExTRI2; PMID 34237315
- OLIG2 (oligodendrocyte transcription factor 2): ExTRI2; PMID 33345977
- PTGS2 (prostaglandin-endoperoxide synthase 2): ExTRI2; PMID 27624482
- SMAD2 (SMAD family member 2): ExTRI2 (3 up, 0 down); PMID 12639945, 14978253, 26047946, 11389842
- IL13RA2 (interleukin 13 receptor subunit alpha 2): ExTRI2; PMID 30805303
- ITGB1 (integrin subunit beta 1): ExTRI2 (4 up, 0 down); PMID 7209676, 33230889
- TNFSF13B (TNF superfamily member 13b): ExTRI2 (3 up, 0 down); PMID 22039367
- SOST (sclerostin): ExTRI2; PMID 22155511
- IL6 (interleukin 6): ExTRI2; PMID 30369314
- FSHR (follicle stimulating hormone receptor): ExTRI2 (2 up, 0 down); PMID 12639945, 23747729
- TBX5 (T-box transcription factor 5): ExTRI2; PMID 34666056
- SNAI1 (snail family transcriptional repressor 1): ExTRI2 (2 up, 0 down); PMID 26305619
- FOSB (FosB proto-oncogene, AP-1 transcription factor subunit): ExTRI2 (4 up, 0 down); PMID 35730718
- ACTA2 (actin alpha 2, smooth muscle): ExTRI2; PMID 18029401
- COL1A1 (collagen type I alpha 1 chain): ExTRI2; PMID 32041253
- NKX2-1 (NK2 homeobox 1): ExTRI2; PMID 23259454
- DCTN6 (dynactin subunit 6): ExTRI2; PMID 28650473
- FST (follistatin): ExTRI2; PMID 11181520
- XYLT1 (xylosyltransferase 1): ExTRI2; PMID 32295230
- DMD (dystrophin): ExTRI2; PMID 33586684
- CYP19A1 (cytochrome P450 family 19 subfamily A member 1): ExTRI2 (3 up, 0 down); PMID 27833918, 12639945

Repressed targets (11):
- PTX3 (pentraxin 3): ExTRI2 (0 up, 2 down); PMID 31185247
- PPARG (peroxisome proliferator activated receptor gamma): ExTRI2 (0 up, 2 down); PMID 36403856
- GJA5 (gap junction protein alpha 5): ExTRI2; PMID 30369314
- NODAL (nodal growth differentiation factor): ExTRI2; PMID 21419113
- STAR (steroidogenic acute regulatory protein): ExTRI2 (0 up, 3 down); PMID 26001835, 35183204
- CGB5 (chorionic gonadotropin subunit beta 5): ExTRI2; PMID 37480123
- CEBPA (CCAAT enhancer binding protein alpha): ExTRI2 (1 up, 2 down); PMID 36403856, 25258381
- CDKN1A (cyclin dependent kinase inhibitor 1A): ExTRI2 (1 up, 1 down); PMID 32554750, 26497569
- INHBE (inhibin subunit beta E): ExTRI2; PMID 37020544
- CDH1 (cadherin 1): ExTRI2; PMID 19288218
- ACSBG1 (acyl-CoA synthetase bubblegum family member 1): ExTRI2; PMID 36551177

Targets with no sign in the literature, given a positive sign by the database's default rules (5):
- IFITM3 (interferon induced transmembrane protein 3): ExTRI2; PMID 34606827
- TGFBR3 (transforming growth factor beta receptor 3): ExTRI2; PMID 36551177
- HSD17B1 (hydroxysteroid 17-beta dehydrogenase 1): ExTRI2; PMID 19136618
- MIR185 (microRNA 185): ExTRI2; PMID 32366240
- MSTN (myostatin): ExTRI2; PMID 21063444, 22202673

Regulator: ACVR1B (activin A receptor type 1B)
